Organism: Homo sapiens
Source: DisGeNet, disease

Members (4):
1. DEAF1, FLII, IQSEC2, RAI1

Category: Smith-Magenis syndrome